Rhazimol
KEGG compound C22950

## Properties
  Formula: C21H24N2O3
  Exact mass: 352.1787
  Mol weight: 352.43

## Reactions
  Acetyl-CoA + Rhazimol <=> CoA + Akuammiline (R13362, EC 2.3.1.322)
  Rhazimol + NADP+ <=> Rhazimal + NADPH + H+ (R13377, EC 1.1.1.440)

## Pathways
  Indole alkaloid biosynthesis (map00901)
  Biosynthesis of secondary metabolites (map01110)

## Cross-references
  PubChem: 500141081
